References for The Transmembrane Apical Trachael Tube Apnoia (Apn) Family (TC 9.B.326)
============================================================

Skouloudaki, K., D.K. Papadopoulos, P. Tomancak, and E. Knust. (2019). The apical protein Apnoia interacts with Crumbs to regulate tracheal growth and inflation. PLoS Genet 15: e1007852.